Myosin light chain 1/3, skeletal muscle isoform (MYL1, UniProt P05976)

Organism: Homo sapiens

Reactions it takes part in:
Myosin light chain 1/3, skeletal muscle isoform => Myosin light chain 1/3, skeletal muscle isoform + Phosphate; catalysed by Myosin light chain kinase, smooth muscle

Function:
Regulatory light chain of myosin. Does not bind calcium